Caption: (A) A cartoon depicting a generic cell signaling pathway involving second messenger molecules. (B) Structures of biologically relevant nucleotide signaling molecules and their general physiological effects. (C) A timeline of important discoveries in cNMP signaling.
Paper: An Expanding Role of 2′,3′-Cyclic Nucleotide Monophosphates in Bacteria. Christopher Vennard, et al. ACS Cent Sci. 2022 Nov 23;8(11):1480-1483. PMC9686210, F1
Pathway figure: An Expanding Role of 2′,3′-Cyclic Nucleotide Monophosphates in Bacteria
